Mtif2 (MGI:MGI:1924034)
Organism: Mus musculus
Type: Gene Ontology causal activity model

Other statements:
- Mtif2 (located in mitochondrion (part of brain)) [high throughput direct assay: PMID 14651853]
- Mtif2 (located in mitochondrion (part of liver)) [high throughput direct assay: PMID 14651853]
- Mtif2 (located in mitochondrion (part of metanephros)) [high throughput direct assay: PMID 14651853]
- Mtif2 (located in mitochondrion) [high throughput direct assay: PMID 18614015]